Pseudomonas aeruginosa UCBPP-PA14 (BioModels MODEL2106110001): Citrate cycle (TCA cycle)
Organism: Pseudomonas aeruginosa UCBPP-PA14
15 reactions and 26 genes.

reaction | equation | compartment | EC | gene rule | PMID
rJB00270: succinate dehydrogenase | FADH2 + Ubiquinone-9 -> Ubiquinol-9 + FAD | cytosol | - | sdhA and sdhB and sdhC and sdhD | -
rxn00154: Pyruvate dehydrogenase | NAD + CoA + Pyruvate -> NADH + CO2 + Acetyl-CoA | cytosol | 1.2.4.1, 1.8.1.4, 2.3.1.12 | aceA and aceF and lpd3 and PA14_19900 and pdhB | -
rxn09953: Acetoin dehydrogenase | NAD + CoA + ACTN <-> NADH + Acetyl-CoA + H+ + Acetaldehyde | cytosol | 2.3.1.190 | acoA and acoB and acoC | -
rxn01241: Pyruvate dehydrogenase (dihydrolipoamide dehydrogenase) reversible | NAD + Dihydrolipoamide <-> NADH + H+ + Lipoamide | cytosol | 1.8.1.4 | lpdG | -
rxn00799: Fumarase | L-Malate <-> H2O + Fumarate | cytosol | 4.2.1.2 | fumC2 or fumC1 or fumA | -
rxn08527: fumarate reductase | Fumarate + Menaquinol 8 -> Succinate + Menaquinone 8 | cytosol | 1.3.99.1 | sdhC and sdhD and sdhA and sdhB | - Closed in the default model.
rxn00974: Aconitase (half-reaction A, Citrate hydro-lyase) | Citrate <-> H2O + cis-Aconitate | cytosol | 4.2.1.3 | acnB or acnA or PA14_53970 | -
rxn01388: Aconitase (half-reaction B, Isocitrate hydro-lyase) | Isocitrate <-> H2O + cis-Aconitate | cytosol | 4.2.1.3 | acnB or acnA or PA14_53970 | -
rxn00973: Aconitase | Citrate <-> Isocitrate | cytosol | 4.2.1.3 | acnB or acnA | -
rxn01387: Isocitrate:NADP+ oxidoreductase (decarboxylating) | NADP + Isocitrate <-> NADPH + H+ + Oxalosuccinate | cytosol | 1.1.1.42 | idh or icd | -
rxn00199: Oxalosuccinate:NADP+ oxidoreductase (decarboxylating) | H+ + Oxalosuccinate <-> CO2 + 2-Oxoglutarate | cytosol | 1.1.1.42 | idh or icd | -
rxn08094: 2-Oxogluterate dehydrogenase | NAD + CoA + 2-Oxoglutarate -> NADH + CO2 + Succinyl-CoA | cytosol | 1.2.4.2, 1.8.1.4, 2.3.1.61 | lpd3 and sucA and sucB | -
rxn08900: Malate dehydrogenase (ubiquinone 8 as acceptor) | L-Malate + Ubiquinone-8 -> Oxaloacetate + Ubiquinol-8 | cytosol | 1.1.5.4, 1.1.99.16 | mqoA or mqoB | -
rxn36761: Malate dehydrogenase (ubiquinone-9 as acceptor) | L-Malate + Ubiquinone-9 -> Ubiquinol-9 + Oxaloacetate | cytosol | 1.1.5.4 | mqoA or mqoB | -
rxn00250: Pyruvate carboxylase | ATP + Pyruvate + H2CO3 -> ADP + Phosphate + Oxaloacetate + H+ | cytosol | 6.4.1.1 | pyc | -

Genes: idh, icd, sdhA, sdhB, sdhC, sdhD, lpd3, sucA, sucB, aceA, aceF, PA14_19900, pdhB, lpdG, acoA, acoB, acoC, fumC2, fumC1, fumA, acnB, acnA, PA14_53970, mqoA, mqoB, pyc